vernolate biosynthesis III

Source: MetaCyc pathway diagram

Processes:
1. O2 + α-linolenate => 9(S)-HPOTE
   catalysed by: 9S-lipoxygenase; Os03g49260; 13S/9S lipoxygenase
2. H2O + linoleoyl-CoA => linoleate + H+ + coenzyme A
3. 9(S)-HPOTE + linoleate => 9(S)-hydroxy-(10E,12Z,15Z)-octadeca-10,12,15-trienoate + vernolate
   catalysed by: oat seed peroxygenase

Identifier: PWY-6917
